MNXR161373: Phospholipid: diacylglycerol acyltransferase (16:1(9Z)/16:1(9Z)/16:1(9Z))

Reaction: 1-16:0-2-lysophosphatidylcholine + Triacylglycerol (16:1(9Z)/16:1(9Z)/16:1(9Z)) = Phosphatidylcholine(16:0/16:1(9Z)) + 1,2-Diacyl-sn-glycerol (dihexadec-9-enoyl, n-C16:1)
Not balanced or not checked.

The same reaction in each source database:
- BiGG PLDAGAT_HDE_HDE_HDE_PC_2_c (Phospholipid: diacylglycerol acyltransferase (16:1(9Z)/16:1(9Z)/16:1(9Z))): 1-16:0-2-lysophosphatidylcholine + Triacylglycerol (16:1(9Z)/16:1(9Z)/16:1(9Z)) = 1,2-Diacyl-sn-glycerol (dihexadec-9-enoyl, n-C16:1) + Phosphatidylcholine(16:0/16:1(9Z))
